Pathway figure: GLUT1-related Nanomaterials Targeting the Respiratory chain or Metabolic chain
Paper: Targeting Glucose Transporter 1 (GLUT1) in Cancer: Molecular Mechanisms and Nanomedicine Applications. Zhen Ren, et al. Int J Nanomedicine. 2025;20(NA). PMC12481445, F4
Candidate Homo sapiens genes, from OCR of the figure and alias matching: NPS, MB, KMO, EGFR, HIF1A

Caption: GLUT1-related Nanomaterials Targeting the Respiratory chain or Metabolic chain. (A) Silver nanoparticles (AgNPs), widely used as antibacterial agents, are also effective inhibitors of HIF-1. Repritned from Yang T, Yao Q, Cao F, Liu Q, Liu B, Wang XH. Silver nanoparticles inhibit the function of hypoxia-inducible factor-1 and target genes: insight into the cytotoxicity and antiangiogenesis. Int J Nanomed. 2016;11:6679–6692. Creative Commons. 67 (B) Hyaluronic acid-modified mesoporous polydopamine nanoparticles loaded with CaO2 (designated as CaO2@mPDA-SH). Reprinted from Ruan S, Yin W, Chang J, et al. Acidic and hypoxic tumor microenvironment regulation by CaO(2)-loaded polydopamine nanoparticles. J Nanobiotechnol. 2022;20(1):544. Creative Commons.68 (C) A tumor microenvironment (TME)-responsive carbon dot-based (CDs) nanoplatform, CDs-MnO2-Au-Cet (CMAC). Reprinted from J Control Release. Volume 376. Ren G, Wang X, Yang Z, et al. TME-responsive nanoplatform for multimodal imaging-guided synergistic precision therapy of esophageal cancer via inhibiting HIF-1α signal pathway. 518–529. Copyright © 2024 Elsevier B.V.69
